model_cgr1_July2018 (BioModels MODEL2408030004): Reactions with no subsystem (part 4 of 6)
Organism: an unnamed organism
780 reactions and 533 genes.

- ATP + Deamino-NAD+ + Ammonium => AMP + H+ + Nicotinamide adenine dinucleotide + Diphosphate in the cytosol. NAD synthase (nh3) (EC 6.3.1.5, 6.3.5.1), encoded by AKG07_16320.
- ATP + Deamino-NAD+ + L-Glutamine + H2O => AMP + L-Glutamate + H+ + Nicotinamide adenine dinucleotide + Diphosphate in the cytosol. Nicotinate-mononucleotide adenylyltransferase (EC 6.3.5.1), encoded by AKG07_16320.
- L-Aspartate <=> Fumarate + Ammonium in the cytosol. L-aspartase (EC 4.3.1.1), encoded by AKG07_02420.
- L-Homocysteine + 5 Methyltetrahydropteroyltri L glutamate => Tetrahydropteroyltri L glutamate + L-Methionine in the cytosol. 5 methyltetrahydropteroyltriglutamate homocysteine S methyltransferase (EC 2.1.1.14), encoded by AKG07_16335 or AKG07_16335.
- Coenzyme A + Nicotinamide adenine dinucleotide + Pyruvate => Acetyl-CoA + CO2 + Nicotinamide adenine dinucleotide - reduced in the cytosol. Pyruvate dehydrogenase (EC 1.2.1, 1.2.1.51, 1.2.4.1), encoded by (CP012299_976 and AKG07_12060 and AKG07_13210) or (CP012299_976 and AKG07_12060 and AKG07_04475) or (CP012299_976 and AKG07_12060 and AKG07_06875) or (CP012299_976 and AKG07_00300 and AKG07_13210) or (CP012299_976 and AKG07_00300 and AKG07_04475) or (CP012299_976 and AKG07_00300 and AKG07_06875) or (CP012299_976 and AKG07_04480 and AKG07_06270).
- Acetyl-CoA + D-Glucosamine 1-phosphate => N-Acetyl-D-glucosamine 1-phosphate + Coenzyme A + H+ in the cytosol. Glucosamine-1-phosphate N-acetyltransferase (EC 2.3.1.157, 2.3.1.4), encoded by AKG07_07095 or AKG07_07095.
- N-Acetyl-D-glucosamine 6-phosphate <=> N-Acetyl-D-glucosamine 1-phosphate in the cytosol. Phosphoacetylglucosamine mutase (EC 5.4.2.3), encoded by AKG07_16900.
- N-Acetyl-D-glucosamine 1-phosphate + H+ + UTP => Diphosphate + UDP-N-acetyl-D-glucosamine in the cytosol. UDP-N-acetylglucosamine diphosphorylase (EC 2.7.7.23), encoded by AKG07_07095 or AKG07_07095.
- Phosphoenolpyruvate + UDP-N-acetyl-D-glucosamine => Phosphate + UDP-N-acetyl-3-O-(1-carboxyvinyl)-D-glucosamine in the cytosol. UDP-N-acetylglucosamine 1-carboxyvinyltransferase (EC 2.5.1.7), encoded by AKG07_02955 or AKG07_02955.
- H+ + Nicotinamide adenine dinucleotide phosphate - reduced + UDP-N-acetyl-3-O-(1-carboxyvinyl)-D-glucosamine => Nicotinamide adenine dinucleotide phosphate + UDP-N-acetylmuramate in the cytosol. UDP-N-acetylenolpyruvoylglucosamine reductase (EC 1.3.1.98), encoded by AKG07_08440 or AKG07_08440.
- L-Alanine + ATP + UDP-N-acetylmuramate => ADP + H+ + Phosphate + UDP-N-acetylmuramoyl-L-alanine in the cytosol. UDP-N-acetylmuramoyl-L-alanine synthetase (EC 6.3.2.8), encoded by AKG07_06140 or AKG07_06140.
- ATP + D-Glutamate + UDP-N-acetylmuramoyl-L-alanine => ADP + H+ + Phosphate + UDP-N-acetylmuramoyl-L-alanyl-D-glutamate in the cytosol. UDP-N-acetylmuramoyl-L-alanyl-D-glutamate synthetase (EC 6.3.2.9), encoded by AKG07_06155 or AKG07_06155.
- Meso-2,6-Diaminoheptanedioate + ATP + UDP-N-acetylmuramoyl-L-alanyl-D-glutamate => ADP + H+ + Phosphate + UDP-N-acetylmuramoyl-L-alanyl-D-gamma-glutamyl-meso-2,6-diaminopimelate in the cytosol. UDP-N-acetylmuramoyl-L-alanyl-D-glutamyl-meso-2,6-diaminopimelate synthetase (EC 6.3.2.13), encoded by AKG07_02265 or AKG07_02265.
- D-Alanyl-D-alanine + ATP + UDP-N-acetylmuramoyl-L-alanyl-D-gamma-glutamyl-meso-2,6-diaminopimelate => ADP + H+ + Phosphate + UDP-N-acetylmuramoyl-L-alanyl-D-glutamyl-meso-2,6-diaminopimeloyl-D-alanyl-D-alanine in the cytosol. UDP-N-acetylmuramoyl-L-alanyl-D-glutamyl-meso-2,6-diaminopimeloyl-D-alanyl-D-alanine synthetase (EC 6.3.2.10), encoded by AKG07_06165 or AKG07_06165.
- Acetyl-CoA + L-Homoserine <=> O Acetyl L homoserine + Coenzyme A in the cytosol. Homoserine O trans acetylase (EC 2.3.1.31), encoded by AKG07_01765.
- Acetyl-CoA + L-Serine <=> O-Acetyl-L-serine + Coenzyme A in the cytosol. Serine O-acetyltransferase (EC 2.3.1.30), encoded by AKG07_02145.
- O-Acetyl-L-serine + Hydrogen sulfide => Acetate + L-Cysteine + H+ in the cytosol. Cysteine synthase (EC 2.5.1.47, 2.5.1.65), encoded by AKG07_10930 or AKG07_02150.
- L-Cysteine + H2O => Hydrogen sulfide + Ammonium + Pyruvate in the cytosol. Cysteine Desulfhydrase (EC 4.4.1.1, 4.4.1.28, 4.4.1.8), encoded by AKG07_05230.
- Hydrogen sulfide + O-Succinyl-L-homoserine => H+ + L-Homocysteine + Succinate in the cytosol. O-succinylhomoserine lyase (H2S), encoded by AKG07_08205.
- Flavin adenine dinucleotide oxidized + H2O + Pyruvate => Acetate + CO2 + Flavin adenine dinucleotide reduced in the cytosol. pyruvate oxidase, encoded by AKG07_08345.
- ATP + L-Cysteine + TRNA(Cys) => AMP + L-Cysteinyl-tRNA(Cys) + Diphosphate in the cytosol. Cysteinyl-tRNA synthetase (EC 6.1.1.15, 6.1.1.16), encoded by AKG07_07820.
- L-Cysteine + IscS sulfur acceptor protein => L-Alanine + IscS with bound sulfur in the cytosol. ISC/NIF Cysteine desulfuration, encoded by AKG07_03400.
- L-Alanine + ATP + TRNA(Ala) => L-Alanyl-tRNA(Ala) + AMP + Diphosphate in the cytosol. Alanyl-tRNA synthetase (EC 6.1.1.7), encoded by AKG07_02850 or AKG07_04105.
- IscS with bound sulfur + MoaD Protein with bound AMP + Nicotinamide adenine dinucleotide - reduced => AMP + IscS sulfur acceptor protein + MoaD Protein with thiocarboxylate + Nicotinamide adenine dinucleotide in the cytosol. MoaD sulfuration (nadh, assumed), encoded by AKG07_03400 and AKG07_14700.
- Cyclic pyranopterin monophosphate + Cu2+ + 2 MoaD Protein with thiocarboxylate => 5 H+ + 2 MoaD Protein with carboxylate + Molybdopterin in the cytosol. molybdopterin synthase, encoded by AKG07_14700.
- ATP + H+ + MoaD Protein with carboxylate => MoaD Protein with bound AMP + Diphosphate in the cytosol. molybdopterin synthase sulfurylase, encoded by AKG07_14720.
- ATP + H+ + Molybdopterin => Adenylated molybdopterin + Diphosphate in the cytosol. molybdopterin adenylyltransferase (EC 2.7.7.75), encoded by AKG07_14695.
- Molybdenum cofactor + Adenylated molybdopterin => AMP + Bis-molybdenum cofactor + Cu2+ in the cytosol. bis-molybdenum cofactor synthase, encoded by AKG07_10110 or AKG07_14715.
- Bis-molybdenum cofactor + GTP + H+ => Bis-molybdopterin mono-guanine dinucleotide + Diphosphate in the cytosol. bis-molybdopterin guanine dinucleotide synthase (single GDP), encoded by AKG07_10115.
- Bis-molybdopterin mono-guanine dinucleotide + GTP + H+ => Bis-molybdopterin guanine dinucleotide + Diphosphate in the cytosol. bis-molybdopterin guanine dinucleotide synthase, encoded by AKG07_10115.
- 2 H+ + Molybdate + Adenylated molybdopterin => AMP + Cu2+ + H2O + Molybdenum cofactor in the cytosol. molybdenum cofactor synthase, encoded by AKG07_10110 or AKG07_14715.
- ATP + Dehydroglycine + 1-deoxy-D-xylulose 5-phosphate + H+ + IscS with bound sulfur + Nicotinamide adenine dinucleotide phosphate - reduced => 4-Methyl-5-(2-phosphoethyl)-thiazole + AMP + CO2 + 2 H2O + IscS sulfur acceptor protein + Nicotinamide adenine dinucleotide phosphate + Diphosphate in the cytosol. Thiazole phosphate synthesis, no gene assigned.
- D-4'-Phosphopantothenate + CTP + L-Cysteine => N-((R)-4-Phosphopantothenoyl)-L-cysteine + CMP + H+ + Diphosphate in the cytosol. Phosphopantothenate-cysteine ligase (EC 6.3.2.5), encoded by AKG07_11345 or AKG07_11345.
- D-4'-Phosphopantothenate + ATP + L-Cysteine => N-((R)-4-Phosphopantothenoyl)-L-cysteine + AMP + H+ + Diphosphate in the cytosol. 4'-Phosphopantothenate:L-cysteine ligase (EC 6.3.2, 6.3.2.5), encoded by AKG07_11345.
- GTP + Oxaloacetate => CO2 + GDP + Phosphoenolpyruvate in the cytosol. PEPCK re (EC 4.1.1.32), encoded by AKG07_00460 or AKG07_00460.
- D-Erythrose 4-phosphate + H2O + Phosphoenolpyruvate => 2-Dehydro-3-deoxy-D-arabino-heptonate 7-phosphate + Phosphate in the cytosol. 3-deoxy-D-arabino-heptulosonate 7-phosphate synthetase (EC 2.5.1.54), encoded by AKG07_06215 or AKG07_06215.
- 2-Dehydro-3-deoxy-D-arabino-heptonate 7-phosphate => 3-Dehydroquinate + Phosphate in the cytosol. 3-dehydroquinate synthase (EC 4.2.3.4), encoded by AKG07_04075 or AKG07_04075.
- 3-Dehydroquinate => 3-Dehydroshikimate + H2O in the cytosol. 3-dehydroquinate dehydratase, irreversible (EC 4.2.1.10), encoded by AKG07_04070 or AKG07_04070.
- 3-Dehydroshikimate + H+ + Nicotinamide adenine dinucleotide phosphate - reduced <=> Nicotinamide adenine dinucleotide phosphate + Shikimate in the cytosol. Shikimate dehydrogenase (EC 1.1.1.25, 1.1.1.282), encoded by AKG07_04090 or AKG07_04090.
- ATP + Shikimate => ADP + H+ + Shikimate 5-phosphate in the cytosol. Shikimate kinase (EC 2.7.1.71), encoded by AKG07_04080 or AKG07_04080.
- Phosphoenolpyruvate + Shikimate 5-phosphate <=> 5-O-(1-Carboxyvinyl)-3-phosphoshikimate + Phosphate in the cytosol. 3-phosphoshikimate 1-carboxyvinyltransferase (EC 2.5.1.19), encoded by AKG07_01695 or AKG07_01695.
- 5-O-(1-Carboxyvinyl)-3-phosphoshikimate => Chorismate + Phosphate in the cytosol. Chorismate synthase (EC 4.2.3.5), encoded by AKG07_04085 or AKG07_04085.
- Chorismate + L-Glutamine => Anthranilate + L-Glutamate + H+ + Pyruvate in the cytosol. Anthranilate synthase (EC 4.1.3.27), encoded by (AKG07_05525 or AKG07_10435) or AKG07_05525 or AKG07_02285.
- Chorismate => Prephenate in the cytosol. chorismate mutase (EC 5.4.99.5), encoded by AKG07_13245.
- Nicotinamide adenine dinucleotide + Prephenate => 3-(4-Hydroxyphenyl)pyruvate + CO2 + Nicotinamide adenine dinucleotide - reduced in the cytosol. Prephenate dehydrogenase (EC 1.3.1.12), encoded by AKG07_06400 or AKG07_06400.
- H+ + Prephenate => CO2 + H2O + Phenylpyruvate in the cytosol. Prephenate dehydratase (EC 4.2.1.51, 4.2.1.91), encoded by AKG07_10140 or AKG07_10140.
- Chorismate => Isochorismate in the cytosol. Isochorismate synthase (EC 5.4.4.2), encoded by AKG07_08900.
- 2-Oxoglutarate + H+ + Isochorismate => 2-succinyl-5-enolpyruvyl-6-hydroxy-3-cyclohexene-1-carboxylate + CO2 in the cytosol. 2-succinyl-5-enolpyruvyl-6-hydroxy-3-cyclohexene-1-carboxylate synthase (EC 2.2.1.9), encoded by AKG07_08910.
- 2-succinyl-5-enolpyruvyl-6-hydroxy-3-cyclohexene-1-carboxylate => 2-Succinyl-6-hydroxy-2,4-cyclohexadiene-1-carboxylate + Pyruvate in the cytosol. 2-succinyl-6-hydroxy-2,4-cyclohexadiene 1-carboxylate synthase (EC 4.2.99.20), no gene assigned.
- D-Glycerate 2-phosphate <=> H2O + Phosphoenolpyruvate in the cytosol. Enolase (EC 4.2.1.11), encoded by AKG07_00665 or AKG07_00665.
- CO2 + H2O + Phosphoenolpyruvate => H+ + Oxaloacetate + Phosphate in the cytosol. phosphoenolpyruvate carboxylase (EC 4.1.1.31), encoded by AKG07_00600.
- ATP + Oxaloacetate => ADP + CO2 + Phosphoenolpyruvate in the cytosol. Phosphoenolpyruvate carboxykinase (EC 4.1.1.49), encoded by AKG07_00460.
- ADP + H+ + Phosphoenolpyruvate => ATP + Pyruvate in the cytosol. Pyruvate kinase (EC 2.7.1.40), encoded by AKG07_03910 or AKG07_03910.
- H2O + Nicotinamide adenine dinucleotide phosphate + Succinic semialdehyde => 2 H+ + Nicotinamide adenine dinucleotide phosphate - reduced + Succinate in the cytosol. Succinate-semialdehyde dehydrogenase (NADP) (EC 1.2.1.16, 1.2.1.79), encoded by AKG07_08350 or (AKG07_08355 or AKG07_08350).
- Isocitrate => Glyoxylate + Succinate in the cytosol. Isocitrate lyase (EC 4.1.3.1), encoded by AKG07_08400 or AKG07_08400.
- Citrate <=> Cis-Aconitate + H2O in the cytosol. aconitase (half-reaction A, Citrate hydro-lyase) (EC 4.2.1.3), encoded by AKG07_04385.
- ATP + Bicarbonate + Propanoyl-CoA => ADP + H+ + (S)-Methylmalonyl-CoA + Phosphate in the cytosol. propionyl-CoA carboxylase (EC 6.4.1.3), encoded by AKG07_03645 and AKG07_03650.
- (R)-Methylmalonyl-CoA <=> (S)-Methylmalonyl-CoA in the cytosol. Methylmalonyl-CoA epimerase (EC 5.1.99.1), encoded by AKG07_14855.
- Phosphate + Propanoyl-CoA => Coenzyme A + Propanoyl phosphate in the cytosol. Phosphate acetyltransferase (EC 2.3.1.222, 2.3.1.8), encoded by AKG07_08140.
- ADP + Propanoyl phosphate <=> ATP + Propionate (n-C3:0) in the cytosol. Propionate kinase (EC 2.7.2.15), encoded by AKG07_08135.
- ATP + Coenzyme A + Propionate (n-C3:0) => AMP + Propanoyl-CoA + Diphosphate in the cytosol. Acetyl-CoA synthase (propionate) (EC 6.2.1.17), encoded by (AKG07_08035 or AKG07_05955) or (AKG07_08035 or AKG07_05955).
- H2O + O-Phospho-L-serine => Phosphate + L-Serine in the cytosol. Phosphoserine phosphatase (L-serine) (EC 3.1.3.3), encoded by AKG07_05130 or AKG07_05130.
- L-Serine => Ammonium + Pyruvate in the cytosol. L-serine deaminase (EC 4.3.1.15, 4.3.1.17, 4.3.1.19), encoded by (AKG07_16085 or AKG07_00735) or AKG07_16085.
- ATP + L-Serine + TRNA(Ser) => AMP + Diphosphate + L-Seryl-tRNA(Ser) in the cytosol. Seryl-tRNA synthetase (EC 6.1.1.11), encoded by AKG07_15715.
- Indole + L-Serine => H2O + L-Tryptophan in the cytosol. Tryptophan synthase (indole) (EC 4.2.1.122, 4.2.1.20), encoded by (AKG07_03930 and AKG07_03935) or (AKG07_03930 and AKG07_03935).
- O2 + L-Tryptophan => L Formylkynurenine in the cytosol. L-Tryptophan:oxygen 2,3-oxidoreductase (decyclizing) (EC 1.13.11.11, 1.13.11.52), encoded by AKG07_09285.
- ATP + TRNA(Trp) + L-Tryptophan => AMP + Diphosphate + L-Tryptophanyl-tRNA(Trp) in the cytosol. Tryptophanyl-tRNA synthetase (EC 6.1.1.2), encoded by AKG07_07020.
- H2O + L-Histidinol phosphate => L-Histidinol + Phosphate in the cytosol. histidinol-phosphatase (EC 3.1.3.15), encoded by AKG07_02705.
- H2O + L-Histidinol + 2 Nicotinamide adenine dinucleotide => 3 H+ + L-Histidine + 2 Nicotinamide adenine dinucleotide - reduced in the cytosol. Histidinol dehydrogenase (EC 1.1.1.23), encoded by AKG07_06070 or AKG07_06070.
- L-Histidine => Ammonium + Urocanate in the cytosol. histidase (EC 4.3.1.3), encoded by AKG07_10490.
- H2O + Urocanate => 4-Imidazolone-5-propanoate in the cytosol. urocanase (EC 4.2.1.49), encoded by AKG07_10485.
- 4-Imidazolone-5-propanoate + H2O => N-Formimidoyl-L-glutamate + H+ in the cytosol. imidazolonepropionase (EC 3.5.2, 3.5.2.7), encoded by AKG07_10480.
- N-Formimidoyl-L-glutamate + H2O + H+ => Formamide + L-Glutamate in the cytosol. Formimidoylglutamase (EC 3.5.3.8), encoded by AKG07_10475 or AKG07_01850.
- Formamide + H2O => Formate + Ammonium in the cytosol. FORAMD (EC 3.5.1.49), encoded by AKG07_09280.
- ATP + L-Histidine + TRNA(His) => AMP + L-Histidyl-tRNA(His) + Diphosphate in the cytosol. Histidyl-tRNA synthetase (EC 6.1.1.21), encoded by AKG07_00615.
- S-Adenosyl-L-methionine + Nicotinamide adenine dinucleotide phosphate - reduced + L-Tyrosine => P-Cresol + 5'-Deoxyadenosine + Dehydroglycine + H+ + L-Methionine + Nicotinamide adenine dinucleotide phosphate in the cytosol. Tyrosine lyase (EC 4.1.99.19), no gene assigned.
- GDP + Reduced thioredoxin => DGDP + H2O + Oxidized thioredoxin in the cytosol. Ribonucleoside-diphosphate reductase (GDP) (EC 1.17.4.1), encoded by (AKG07_10350 and AKG07_10360 and AKG07_14325) or (AKG07_10350 and AKG07_10360 and AKG07_12605) or (AKG07_10350 and AKG07_10360 and AKG07_03380) or (AKG07_10350 and AKG07_10360).
- ATP + DGMP <=> ADP + DGDP in the cytosol. Deoxyguanylate kinase (dGMP:ATP) (EC 2.7.4.12, 2.7.4.13, 2.7.4.8), encoded by AKG07_04005 or AKG07_04005.
- ATP + DGDP <=> ADP + DGTP in the cytosol. Nucleoside-diphosphate kinase (ATP:dGDP) (EC 2.7.4.6), encoded by AKG07_05650 or AKG07_05650.
- DGTP + H2O => DGMP + H+ + Diphosphate in the cytosol. Nucleoside triphosphate pyrophosphorylase (dgtp) (EC 3.6.1.-, 3.6.1.19, 3.6.1.9), encoded by AKG07_00610.
- DGTP + H2O => Deoxyguanosine + Inorganic triphosphate in the cytosol. Nucleoside triphosphate tripolyhydrolase (EC 3.1.5.1), encoded by AKG07_05355 or AKG07_05355.
- Deoxyguanosine + Phosphate <=> 2-Deoxy-D-ribose 1-phosphate + Guanine in the cytosol. Purine-nucleoside phosphorylase (Deoxyguanosine) (EC 2.4.2.1, 2.4.2.4), encoded by AKG07_06880 or AKG07_06880.
- Deoxyinosine + Phosphate <=> 2-Deoxy-D-ribose 1-phosphate + Hypoxanthine in the cytosol. Purine-nucleoside phosphorylase (Deoxyinosine) (EC 2.4.2.1, 2.4.2.4), encoded by AKG07_06880 or AKG07_06880.
- Phosphate + Thymidine <=> 2-Deoxy-D-ribose 1-phosphate + Thymine in the cytosol. Thymidine phosphorylase (EC 2.4.2.2, 2.4.2.4), encoded by AKG07_06955 or AKG07_06955.
- Guanine + 5-Phospho-alpha-D-ribose 1-diphosphate => GMP + Diphosphate in the cytosol. guanine phosphoribosyltransferase (EC 2.4.2.22, 2.4.2.7, 2.4.2.8), encoded by AKG07_15635.
- ATP + GMP <=> ADP + GDP in the cytosol. Guanylate kinase (GMP:ATP) (EC 2.7.4.8), encoded by AKG07_04005 or AKG07_04005.
- Guanosine + Phosphate <=> Guanine + Alpha-D-Ribose 1-phosphate in the cytosol. Purine-nucleoside phosphorylase (Guanosine) (EC 2.4.2.1, 2.4.2.15), encoded by AKG07_06880 or AKG07_06880.
- Alpha-D-Ribose 1-phosphate <=> Alpha-D-Ribose 5-phosphate in the cytosol. phosphopentomutase (EC 5.4.2, 5.4.2.2, 5.4.2.7), encoded by AKG07_10145.
- ATP + Alpha-D-Ribose 5-phosphate <=> AMP + H+ + 5-Phospho-alpha-D-ribose 1-diphosphate in the cytosol. Phosphoribosylpyrophosphate synthetase (EC 2.7.6.1), encoded by AKG07_07090 or AKG07_07090.
- ATP + 5-Phospho-alpha-D-ribose 1-diphosphate => Diphosphate + 1-(5-Phosphoribosyl)-ATP in the cytosol. ATP phosphoribosyltransferase (EC 2.4.2.17), encoded by AKG07_03965 or AKG07_03965.
- H2O + 1-(5-Phosphoribosyl)-ATP => H+ + Diphosphate + 1-(5-Phosphoribosyl)-AMP in the cytosol. Phosphoribosyl-ATP pyrophosphatase (EC 3.6.1.31), encoded by AKG07_03970 or AKG07_03970.
- H2O + 1-(5-Phosphoribosyl)-AMP => 1-(5-Phosphoribosyl)-5-[(5-phosphoribosylamino)methylideneamino]imidazole-4-carboxamide in the cytosol. Phosphoribosyl-AMP cyclohydrolase (EC 3.5.4.19), encoded by AKG07_03955 or AKG07_03955.
- 1-(5-Phosphoribosyl)-5-[(5-phosphoribosylamino)methylideneamino]imidazole-4-carboxamide <=> 5-[(5-phospho-1-deoxyribulos-1-ylamino)methylideneamino]-1-(5-phosphoribosyl)imidazole-4-carboxamide in the cytosol. 1-(5-phosphoribosyl)-5-[(5-phosphoribosylamino)methylideneamino)imidazole-4-carboxamide isomerase (EC 5.3.1.16), encoded by AKG07_06640 or AKG07_06640.
- L-Glutamine + 5-[(5-phospho-1-deoxyribulos-1-ylamino)methylideneamino]-1-(5-phosphoribosyl)imidazole-4-carboxamide => 5-Amino-1-(5-Phospho-D-ribosyl)imidazole-4-carboxamide + D-erythro-1-(Imidazol-4-yl)glycerol 3-phosphate + L-Glutamate + H+ in the cytosol. Imidazole-glycerol-3-phosphate synthase (EC 2.4.2.-, 4.1.3.-, 4.3.2.), encoded by (AKG07_03960 and AKG07_06650) or AKG07_03960.
- D-erythro-1-(Imidazol-4-yl)glycerol 3-phosphate => H2O + 3-(Imidazol-4-yl)-2-oxopropyl phosphate in the cytosol. Imidazoleglycerol-phosphate dehydratase (EC 4.2.1.19), encoded by AKG07_06655 or AKG07_06655.
- L-Glutamine + H2O + 5-Phospho-alpha-D-ribose 1-diphosphate => L-Glutamate + Diphosphate + 5-Phospho-beta-D-ribosylamine in the cytosol. Glutamine phosphoribosyldiphosphate amidotransferase (EC 2.4.2.14), encoded by AKG07_15025 or (AKG07_06650 or AKG07_15025).
- ATP + H2O + Nicotinate + 5-Phospho-alpha-D-ribose 1-diphosphate => ADP + Nicotinate D-ribonucleotide + Phosphate + Diphosphate in the cytosol. nicotinic acid mononucleotide pyrophosphorylase (EC 6.3.4.21), encoded by AKG07_06800.
- 5-Phospho-alpha-D-ribose 1-diphosphate + Uracil => Diphosphate + UMP in the cytosol. Uracil phosphoribosyltransferase (EC 2.4.2.9), encoded by (AKG07_04040 or AKG07_16350) or AKG07_16350.
- ATP + UMP <=> ADP + UDP in the cytosol. UMP kinase (EC 2.7.4.14, 2.7.4.22, 2.7.4.4), encoded by (AKG07_03340 or AKG07_06395) or AKG07_06395.
- Alpha-D-Ribose 5-phosphate <=> D-Ribulose 5-phosphate in the cytosol. Ribose-5-phosphate isomerase (EC 5.3.1.6), encoded by AKG07_03555 or AKG07_03555.
- D-Ribulose 5-phosphate => 3,4-dihydroxy-2-butanone 4-phosphate + Formate + H+ in the cytosol. 3,4-Dihydroxy-2-butanone-4-phosphate synthase (EC 4.1.99.12), encoded by AKG07_00545.
- 4-(1-D-Ribitylamino)-5-aminouracil + 3,4-dihydroxy-2-butanone 4-phosphate => 6,7-Dimethyl-8-(1-D-ribityl)lumazine + 2 H2O + Phosphate in the cytosol. Riboflavin synthase (EC 2.5.1.78, 2.5.1.9), encoded by (AKG07_00550 and AKG07_00540) or AKG07_00540.
- 2 6,7-Dimethyl-8-(1-D-ribityl)lumazine => 4-(1-D-Ribitylamino)-5-aminouracil + Riboflavin in the cytosol. Riboflavin synthase (EC 2.5.1.9), encoded by AKG07_00550 or (AKG07_00550 and AKG07_00540).
- ATP + Riboflavin => ADP + FMN + H+ in the cytosol. Riboflavin kinase (EC 2.7.1.26), encoded by AKG07_02380 or AKG07_02380.
- ATP + FMN + H+ => Flavin adenine dinucleotide oxidized + Diphosphate in the cytosol. FMN adenylyltransferase (EC 2.7.7.2), encoded by AKG07_02380 or AKG07_02380.
- FMN + H+ + Nicotinamide adenine dinucleotide - reduced => Reduced FMN + Nicotinamide adenine dinucleotide in the cytosol. FMN reductase (EC 1.5.1.-, 1.5.1.36, 1.5.1.39), encoded by AKG07_02495.
- FMN + H+ + Nicotinamide adenine dinucleotide phosphate - reduced => Reduced FMN + Nicotinamide adenine dinucleotide phosphate in the cytosol. FMN reductase (EC 1.5.1.-, 1.5.1.38, 1.5.1.39), encoded by AKG07_02495.
- D-Ribulose 5-phosphate <=> D-Xylulose 5-phosphate in the cytosol. Ribulose 5-phosphate 3-epimerase (EC 5.1.3.1), encoded by AKG07_03975 or AKG07_03975.
- Alpha-D-Ribose 5-phosphate + D-Xylulose 5-phosphate <=> Glyceraldehyde 3-phosphate + Sedoheptulose 7-phosphate in the cytosol. Transketolase (EC 2.2.1.1), encoded by AKG07_05275 or AKG07_05275.
- Glyceraldehyde 3-phosphate + Nicotinamide adenine dinucleotide + Phosphate <=> 3-Phospho-D-glyceroyl phosphate + H+ + Nicotinamide adenine dinucleotide - reduced in the cytosol. Glyceraldehyde-3-phosphate dehydrogenase (EC 1.2.1.12, 1.2.1.59), encoded by (AKG07_05855 or AKG07_00445) or AKG07_05855.
- 3-Phospho-D-glycerate + ATP <=> 3-Phospho-D-glyceroyl phosphate + ADP in the cytosol. Phosphoglycerate kinase (EC 2.7.2.3), encoded by AKG07_05850.
- Glyceraldehyde 3-phosphate + Sedoheptulose 7-phosphate <=> D-Erythrose 4-phosphate + D-Fructose 6-phosphate in the cytosol. Transaldolase (EC 2.2.1.2), encoded by AKG07_05280 or AKG07_05280.
- D-Erythrose 4-phosphate + D-Xylulose 5-phosphate <=> D-Fructose 6-phosphate + Glyceraldehyde 3-phosphate in the cytosol. Transketolase (EC 2.2.1.1), encoded by AKG07_05275 or AKG07_05275.
- D-Glucose 6-phosphate <=> D-Fructose 6-phosphate in the cytosol. Glucose-6-phosphate isomerase (EC 5.3.1.9), encoded by AKG07_07500 or AKG07_07500.
- Dihydroxyacetone phosphate <=> Glyceraldehyde 3-phosphate in the cytosol. Triose-phosphate isomerase (EC 5.3.1.1), encoded by AKG07_05845.
- ATP + Sedoheptulose 7-phosphate => ADP + H+ + Sedoheptulose 1,7-bisphosphate in the cytosol. phosphofructokinase (s7p) (EC 2.7.1, 2.7.1.11), encoded by AKG07_02390.
- Formaldehyde + D-Ribulose 5-phosphate => Arabino-3-hexulose-6-P in the cytosol. Ribulose-5-P Synthetase, encoded by AKG07_11695.
- Arabino-3-hexulose-6-P => D-Fructose 6-phosphate in the cytosol. Arabino-3-hexulose-6-P Isomerase, encoded by AKG07_11690.
- Phosphate + Xanthosine <=> Alpha-D-Ribose 1-phosphate + Xanthine in the cytosol. Purine-nucleoside phosphorylase (Xanthosine) (EC 2.4.2.-, 2.4.2.1), encoded by AKG07_06880 or AKG07_06880.
- AMP + Inorganic triphosphate <=> ADP + Diphosphate in the cytosol. Adenylate kinase (Inorganic triphosphate) (EC 2.7.4.3), encoded by AKG07_08505 or AKG07_08505.
- ATP + Diphosphate <=> ADP + Inorganic triphosphate in the cytosol. Polyphosphate kinase, encoded by AKG07_07890 or AKG07_07890.
- Reduced thioredoxin + UDP => DUDP + H2O + Oxidized thioredoxin in the cytosol. ribonucleoside-diphosphate reductase (UDP) (EC 1.17.4.1), encoded by (AKG07_10350 and AKG07_10360 and AKG07_14325) or (AKG07_10350 and AKG07_10360 and AKG07_12605) or (AKG07_10350 and AKG07_10360 and AKG07_03380).
- Hydrogen peroxide + Reduced thioredoxin => 2 H2O + Oxidized thioredoxin in the cytosol. hydrogen peroxide reductase (thioredoxin) (EC 1.11.1.15, 1.11.1.16), encoded by (AKG07_01685 and AKG07_12605) or (AKG07_01685 and AKG07_03380) or AKG07_05365.
- CTP + H2O => CMP + H+ + Diphosphate in the cytosol. Nucleoside triphosphate pyrophosphorylase (ctp) (EC 3.6.1.65, 3.6.1.8, 3.6.1.9), encoded by AKG07_00610.
- ATP + L-Glutamine + H2O + UTP => ADP + CTP + L-Glutamate + 2 H+ + Phosphate in the cytosol. CTP synthase (glutamine) (EC 6.3.4.2), encoded by AKG07_06435 or AKG07_06435.
- D-Glucose 1-phosphate + H+ + UTP <=> Diphosphate + UDPglucose in the cytosol. UTP-glucose-1-phosphate uridylyltransferase (irreversible) (EC 2.7.7.64, 2.7.7.9), encoded by AKG07_07525 or AKG07_07525.
- H2O + 2 UDPglucose => Cellobiose + 2 H+ + 2 UDP in the cytosol. CELLU, encoded by AKG07_11485.
- Cellobiose + H2O => 2 D-Glucose in the cytosol. Beta-glucosidase (EC 3.2.1.21, 3.2.1.74), encoded by AKG07_15740 or AKG07_17315 or AKG07_09325.
- D-Glucose + Nicotinamide adenine dinucleotide => D Glucono 1 5 lactone + H+ + Nicotinamide adenine dinucleotide - reduced in the cytosol. glucose 1-dehydrogenase (EC 1.1.1.118, 1.1.1.121), encoded by AKG07_12395 or AKG07_09155 or AKG07_13865.
- ATP + D-Glucose => ADP + D-Glucose 6-phosphate + H+ in the cytosol. Hexokinase (D-glucose:ATP) (EC 2.7.1.1, 2.7.1.2), encoded by AKG07_09880 or AKG07_09880 or (AKG07_07890 and AKG07_04550).
- D-Glucose 6-phosphate + Nicotinamide adenine dinucleotide phosphate <=> 6-phospho-D-glucono-1,5-lactone + H+ + Nicotinamide adenine dinucleotide phosphate - reduced in the cytosol. Glucose 6-phosphate dehydrogenase (EC 1.1.1.363, 1.1.1.49), encoded by AKG07_05290 or AKG07_05290.
- 6-phospho-D-glucono-1,5-lactone + H2O => 6-Phospho-D-gluconate + H+ in the cytosol. 6-phosphogluconolactonase (EC 3.1.1.31), encoded by AKG07_05300.
- 6-Phospho-D-gluconate + Nicotinamide adenine dinucleotide phosphate => CO2 + Nicotinamide adenine dinucleotide phosphate - reduced + D-Ribulose 5-phosphate in the cytosol. Phosphogluconate dehydrogenase (EC 1.1.1.351, 1.1.1.44), encoded by (AKG07_07045 or AKG07_13570) or (AKG07_07045 or AKG07_13570).
- 6-Phospho-D-gluconate + Nicotinamide adenine dinucleotide => CO2 + Nicotinamide adenine dinucleotide - reduced + D-Ribulose 5-phosphate in the cytosol. phosphogluconate dehydrogenase (NAD), encoded by AKG07_07045 or AKG07_13570.